Mechanisms responsible for glutamine and fructose metabolism to stimulate the growth of both normal and malignant tissues in humans and animals
Fructose metabolism is unregulated in cancers and placentae. Fuller W. Bazer, et al. Exp Biol Med (Maywood). 2024;249(NA). PMC11550943, F5

Mechanisms responsible for glutamine and fructose metabolism to stimulate the growth of both normal and malignant tissues in humans and animals. Glutamine is degraded via multiple pathways to generate glutamate, aspartate, alanine, ornithine, citrulline, arginine, glucosamine, and CO2, purines, and pyrimidines. Ornithine and arginine are substrates for the synthesis of polyamines (putrescine, spermidine, and spermine), whereas nitric oxide (NO) is formed from arginine oxidation. Glutamate is required for the production of glutathione as the most abundant low-molecular-weight antioxidant. Amino sugars (which deriving the carbohydrate moiety from fructose-6-phosphate, a product of fructose) are required for the generation of glycoproteins as essential components of membranes, cytoplasm, and the extracellular matrix. Purine and pyrimidine nucleotides are precursors of DNAs and RNAs that are necessary for protein synthesis. Furthermore, both glutamine and fructose activate the mTOR cell signaling pathway to stimulate protein synthesis and inhibit protein degradation, leading to protein accretion in cells. NO (a major vasodilator to promote blood flow and nutrient supply), polyamines, protein accretion, and redox balance are crucial for angiogenesis and the growth of both normal and malignant tissues in humans and animals. Abbreviations: F-6-P, fructose-6-phosphate; GlcN-6-P, N-acetylglucosamine-6-phosphate; mTOR, mechanistic target of rapamycin. The enzymes that catalyze the indicated reactions are: (1) phosphate-activated glutaminase; (2) glutamine:fructose-6-phosphate transaminase; (3) glucosamine-phosphate N-acetyltransferase, phosphoacetylglucosamine mutase, UDP-GlcNAc pyrophosphorylase, and UDP-GlcNAc 4-epimerase; (4) a series of enzymes for purine and pyrimidine syntheses; (5) glutamate-oxaloacetate transaminase; (6) glutamate-pyruvate transaminase; (7) pyrroline-5-carboxylate synthetase and ornithine aminotransferase; (8) ornithine carbamoyltransferase; (9) ornithine decarboxylase; (10) argininosuccinate synthase and argininosuccinate lyase; (11) nitric oxide synthase; (12) arginine decarboxylase; (13) agmatinase; (14) spermidine synthase; (15) spermine synthase; (16) a series of enzymes for glutamate oxidation (including glutamate transaminases and glutamate dehydrogenase); (17) γ-glutamyl-cysteine synthetase and glutathione synthetase; (18) glutathione-dependent antioxidative enzymes (including glutathione peroxidase, glutathione S-transferase, and thioltransferase); (19) a series of enzymes for incorporation of amino sugars into proteins; (20) aldose reductase and sorbitol dehydrogenase; (21) fructokinase and hexokinase; and (22) a series of enzymes for DNA and RNA syntheses. The sign (+) and (−) denote activation and inhibition, respectively
